Oligopeptide (cpd11617) in ModelSEED biochemistry

formula C4H6N2O3R2, charge 0, mass 131.0

KEGG C00098

Formed in:
- H+ [outside] + Oligopeptide [outside] <=> H+ [inside] + Oligopeptide [inside] (rxn13074)